# Dihydrolipoylprotein
KEGG compound C02972
Also called: [H-protein]-dihydrolipoyllysine; [GCSH]-N6-[(R)-dihydrolipoyl]-L-lysine; [GcvH]-N6-[(R)-dihydrolipoyl]-L-lysine; [Glycine cleavage system H]-N6-[(R)-dihydrolipoyl]-L-lysine

Properties:
  Formula: C8H16NOS2R

Reactions:
  Dihydrolipoylprotein + NAD+ <=> Lipoylprotein + NADH + H+ (R03815, EC 1.8.1.4)
  [Protein]-S8-aminomethyldihydrolipoyllysine + Tetrahydrofolate <=> Dihydrolipoylprotein + 5,10-Methylenetetrahydrofolate + Ammonia (R04125, EC 2.1.2.10)
  [Glycine cleavage system H]-N6-octanoyl-L-lysine + [Fe-S] cluster scaffold protein carrying a [4Fe-4S]2+ cluster + 2 S-Adenosyl-L-methionine + 2 Reduced [2Fe-2S] ferredoxin + 8 H+ <=> Dihydrolipoylprotein + [Fe-S] cluster scaffold protein + 2 Hydrogen sulfide + 4 Fe2+ + 2 L-Methionine + 2 5'-Deoxyadenosine + 2 Oxidized [2Fe-2S] ferredoxin (R12424, EC 2.8.1.8)
  Dihydrolipoylprotein + Lipoyl-carrier protein E2 <=> Glycine cleavage system H + Enzyme N6-(dihydrolipoyl)lysine (R12432, EC 2.3.1.204)
  [Glycine cleavage system H]-N6-octanoyl-L-lysine <=> Dihydrolipoylprotein (R12691)

Pathways:
  Glycine, serine and threonine metabolism (map00260)
  Lipoic acid metabolism (map00785)
  Metabolic pathways (map01100)
  Biosynthesis of cofactors (map01240)

Modules:
  Glycine cleavage system (M00621)
  Lipoic acid biosynthesis, plants and bacteria, octanoyl-ACP => dihydrolipoyl-E2/H (M00881)
  Lipoic acid biosynthesis, eukaryotes, octanoyl-ACP => dihydrolipoyl-H (M00882)
  Lipoic acid biosynthesis, animals and bacteria, octanoyl-ACP => dihydrolipoyl-H => dihydrolipoyl-E2 (M00883)

Networks:
  Lipoic acid metabolism (nt06032)
  Glycine, serine and arginine metabolism (nt06033)

Comment:
  Generic compound in reaction hierarchy
  The lipoyl-bearing H protein

Cross-references:
  PubChem: 5884
  ChEBI: 16194
